Candidate Homo sapiens genes, from OCR of the figure and alias matching: AHR, ARNT, CYP1A1

Caption: AhR signaling pathway. The unliganded AhR resides in the cytoplasm, complexed with a dimer of the chaperone heat shock protein 90 (HSP90), the co-chaperone prostaglandin E synthase 3 (p23), and a molecule of hepatitis B Virus X-associated protein 2 (XAP-2). Ligand-mediated activation of the AhR results in its nuclear translocation where it dissociates from its complex and forms a heterodimer with the aryl hydrocarbon receptor nuclear translocator (ARNT) that binds to the xenobiotic response element (XRE) found in the promoter regions of AhR-regulated genes such as CYP1A1.
Paper: Arsenic: Various species with different effects on cytochrome P450 regulation in humans. Mahmoud A. El-Ghiaty, et al. EXCLI J. 2021;20:1184-1242. PMC8419240, F5
Pathway figure: Arsenic: Various species with different effects on cytochrome P450 regulation in humans
